A drug

Properties
- Formula: C16H16N2O7S2. 2Na
- Exact mass: 458.0194
- Mol weight: 458.42

Efficacy
- Antibacterial, Cell wall biosynthesis inhibitor

Targets
- penicillin binding protein

Pathways of the targets
- Peptidoglycan biosynthesis (ko00550)

Interactions
- Drug interaction

Class
- Antibacterial
- DG01710  beta-Lactam antibiotic
- DG01713  Penicillin skeleton group
- DG01480  Penicillin
- DG01780  Extended spectrum penicillin

Name of this drug: Sulbenicillin sodium (JP18)
KEGG drug D01489
Also called: Lilacillin (TN)

Classification
- Anatomical Therapeutic Chemical (ATC) classification > J ANTIINFECTIVES FOR SYSTEMIC USE > J01 ANTIBACTERIALS FOR SYSTEMIC USE > J01C BETA-LACTAM ANTIBACTERIALS, PENICILLINS > J01CA Penicillins with extended spectrum > J01CA16 Sulbenicillin
- Drug groups > Antibacterial > DG01710  beta-Lactam antibiotic > DG01713  Penicillin skeleton group > DG01480  Penicillin > DG00530  Sulbenicillin
- Drug groups > Antibacterial > DG01780  Extended spectrum penicillin > DG00530  Sulbenicillin
- Antimicrobials > Antibacterials > Cell wall biosynthesis inhibitor, beta-lactam > Extended spectrum penicillin
- Drugs listed in the Japanese Pharmacopoeia > Chemicals

Comment
- ATC code: J01CA16
- Chemical structure group: DG00530

Cross-references
- CAS: 28002-18-8
- PubChem: 7848552
- ChEBI: 32160
- LigandBox: D01489
- NIKKAJI: J21.377B
